# Stigmatellin A
KEGG compound C12148
Also called: Stigmatellin

Properties:
- Formula: C30H42O7
- Exact mass: 514.2931
- Mol weight: 514.65
- Sequence: 0 Atd  1 Mtd  2 Mad  3 Mam  4 Mtm  5 Mte  6 Man  7 Mtn  8 Man 9 Man  10 Man
- Type: PK
- Organism: Stigmatella aurantiaca
- Gene: 0-1 stiA [UP:Q8RJY6]; 2 stiB [UP:Q8RJY5]; 3 stiC [UP:Q8RJY4]; 4 stiD [UP:Q8RJY3]; 5 stiE [UP:Q8RJY2]; 6 stiF [UP:Q8RJY1]; 7 stiG [UP:Q8RJY0]; 8-10 stiJ [UP:Q8RJX8]

Pathways:
- Type I polyketide structures (map01052)

Classification:
- Lipids > PK  Polyketides > PK13 Aromatic polyketides > PK1311 Benzopyranoids

Cross-references:
- CAS: 91682-96-1
- PubChem: 14295
- ChEBI: 32155
- KNApSAcK: C00018584
- J-GLOBAL: J55.620C
